Organism: Mus musculus
Source: MouseCyc (gene list; steps from MetaCyc)

Genes (3): Rfk, Flad1, Enpp1

Pathway name: riboflavin, FMN and FAD transformations

Identifier: PWY3DJ-81
